Organism: Homo sapiens
Source: UniProt family, family

Members (4):
1. EYA1, EYA2, EYA3, EYA4

Category: HAD-like hydrolase superfamily, EYA